Enzyme class EC 2.3.2.-: Transferases > Acyltransferases > Aminoacyltransferases

Members:

- EC 2.3.2.1: D-glutamyltransferase. (1) D-glutamine + D-glutamate = gamma-D-glutamyl-D-glutamate + NH4(+). (2) L(or D)-glutamine + (gamma-D-glutamyl)n-[peptide] = NH3 + (gamma-D-glutamyl)n+1-[peptide]
- EC 2.3.2.2: gamma-glutamyltransferase. an N-terminal (5-L-glutamyl)-[peptide] + an alpha-amino acid = 5-L-glutamyl amino acid + an N-terminal L-alpha-aminoacyl-[peptide]
- EC 2.3.2.3: lysyltransferase. L-lysyl-tRNA(Lys) + a 1,2-diacyl-sn-glycero-3-phospho-(1'-sn-glycerol) = a 1,2-diacyl-sn-glycero-3-phospho-1'-(3'-O-L-lysyl)-sn-glycerol + tRNA(Lys)
- EC 2.3.2.4: Transferred entry: 4.3.2.9 (gamma-glutamylcyclotransferase)
- EC 2.3.2.5: glutaminyl-peptide cyclotransferase. N-terminal L-glutaminyl-[peptide] = N-terminal 5-oxo-L-prolyl-[peptide] + NH4(+)
- EC 2.3.2.6: lysine/arginine leucyltransferase. (1) N-terminal L-lysyl-[protein] + L-leucyl-tRNA(Leu) = N-terminal L-leucyl-L-lysyl-[protein] + tRNA(Leu) + H(+). (2) N-terminal L-arginyl-[protein] + L-leucyl-tRNA(Leu) = N-terminal L-leucyl-L-arginyl-[protein] + tRNA(Leu) + H(+)
- EC 2.3.2.7: aspartyltransferase. hydroxylamine + L-asparagine + H(+) = beta-L-aspartylhydroxamate + NH4(+)
- EC 2.3.2.8: arginyltransferase. an N-terminal L-alpha-aminoacyl-[protein] + L-arginyl-tRNA(Arg) = an N-terminal L-arginyl-L-aminoacyl-[protein] + tRNA(Arg) + H(+)
- EC 2.3.2.9: agaritine gamma-glutamyltransferase. agaritine + acceptor = 4-hydroxymethylphenylhydrazine + gamma-L-glutamyl-acceptor
- EC 2.3.2.10: UDP-N-acetylmuramoylpentapeptide-lysine N(6)-alanyltransferase. UDP-N-acetyl-alpha-D-muramoyl-L-alanyl-gamma-D-glutamyl-L-lysyl-D-alanyl-D-alanine + L-alanyl-tRNA(Ala) = UDP-N-acetyl-alpha-D-muramoyl-L-alanyl-gamma-D-glutamyl-N(6)-(L-alanyl)-L-lysyl-D-alanyl-D-alanine + tRNA(Ala) + H(+)
- EC 2.3.2.11: alanylphosphatidylglycerol synthase. L-alanyl-tRNA(Ala) + a 1,2-diacyl-sn-glycero-3-phospho-(1'-sn-glycerol) = a 1,2-diacyl-sn-glycero-3-phospho-1'-(3'-O-L-alanyl)-sn-glycerol + tRNA(Ala)
- EC 2.3.2.12: peptidyltransferase. peptidyl-tRNA1 + aminoacyl-tRNA2 = tRNA1 + peptidyl(aminoacyl-tRNA2)
- EC 2.3.2.13: protein-glutamine gamma-glutamyltransferase. L-glutaminyl-[protein] + L-lysyl-[protein] = [protein]-L-lysyl-N(6)-5-L-glutamyl-[protein] + NH4(+)
- EC 2.3.2.14: D-alanine gamma-glutamyltransferase. D-alanine + L-glutamine = gamma-L-glutamyl-D-alanine + NH4(+)
- EC 2.3.2.15: glutathione gamma-glutamylcysteinyltransferase. [Glu(-Cys)](n)-Gly + glutathione + H(+) = [Glu(-Cys)](n+1)-Gly + glycine
- EC 2.3.2.16: lipid II:glycine glycyltransferase. beta-D-GlcNAc-(1->4)-Mur2Ac(oyl-L-Ala-D-isoglutaminyl-L-Lys-D-Ala-D-Ala)-di-trans,octa-cis-undecaprenyl diphosphate + glycyl-tRNA(Gly) = beta-D-GlcNAc-(1->4)-Mur2Ac(oyl-L-Ala-D-isoglutaminyl-L-Lys-(N(6)-Gly)-D-Ala-D-Ala)-di-trans,octa-cis-undecaprenyl diphosphate + tRNA(Gly) + H(+)
- EC 2.3.2.17: N-acetylmuramoyl-L-alanyl-D-glutamyl-L-lysyl-(N(6)-glycyl)-D-alanyl-D-alanine-diphosphoundecaprenyl-N-acetylglucosamine:glycine glycyltransferase. beta-D-GlcNAc-(1->4)-Mur2Ac(oyl-L-Ala-D-isoglutaminyl-L-Lys-(N(6)-Gly)-D-Ala-D-Ala)-di-trans,octa-cis-undecaprenyl diphosphate + 2 glycyl-tRNA(Gly) = MurNAc-L-Ala-D-isoglutaminyl-L-Lys-(N(6)-tri-Gly)-D-Ala-D-Ala-diphospho-di-trans,octa-cis-undecaprenyl-GlcNAc + 2 tRNA(Gly) + 2 H(+)
- EC 2.3.2.18: N-acetylmuramoyl-L-alanyl-D-glutamyl-L-lysyl-(N(6)-triglycine)-D-alanyl-D-alanine-diphosphoundecaprenyl-N-acetylglucosamine:glycine glycyltransferase. MurNAc-L-Ala-D-isoglutaminyl-L-Lys-(N(6)-tri-Gly)-D-Ala-D-Ala-diphospho-di-trans,octa-cis-undecaprenyl-GlcNAc + 2 glycyl-tRNA(Gly) = MurNAc-L-Ala-D-isoglutaminyl-L-Lys-(N(6)-penta-Gly)-D-Ala-D-Ala-diphospho-di-trans,octa-cis-undecaprenyl-GlcNAc + 2 tRNA(Gly) + 2 H(+)
- EC 2.3.2.19: ribostamycin 4-(gamma-L-glutamylamino)-(S)-2-hydroxybutanoate transferase. 4-(gamma-L-glutamylamino)-(2S)-2-hydroxybutanoyl-[BtrI ACP] + ribostamycin = gamma-L-glutamyl-butirosin B + holo-[BtrI ACP] + H(+)
- EC 2.3.2.20: cyclo(L-leucyl-L-phenylalanyl) synthase. L-phenylalanyl-tRNA(Phe) + L-leucyl-tRNA(Leu) = cyclo(L-phenylalanyl-L-leucyl) + tRNA(Phe) + tRNA(Leu) + H(+)
- EC 2.3.2.21: cyclo(L-tyrosyl-L-tyrosyl) synthase. 2 L-tyrosyl-tRNA(Tyr) = cyclo(L-tyrosyl-L-tyrosyl) + 2 tRNA(Tyr)
- EC 2.3.2.22: cyclo(L-leucyl-L-leucyl) synthase. 2 L-leucyl-tRNA(Leu) = cyclo(L-leucyl-L-leucyl) + 2 tRNA(Leu) + 2 H(+)
- EC 2.3.2.23: E2 ubiquitin-conjugating enzyme. S-ubiquitinyl-[E1 ubiquitin-activating enzyme]-L-cysteine + [E2 ubiquitin-conjugating enzyme]-L-cysteine = [E1 ubiquitin-activating enzyme]-L-cysteine + S-ubiquitinyl-[E2 ubiquitin-conjugating enzyme]-L-cysteine
- EC 2.3.2.24: (E3-independent) E2 ubiquitin-conjugating enzyme. S-ubiquitinyl-[E1 ubiquitin-activating enzyme]-L-cysteine + [acceptor protein]-L-lysine = [E1 ubiquitin-activating enzyme]-L-cysteine + N(6)-monoubiquitinyl-[acceptor protein]-L-lysine
- EC 2.3.2.25: N-terminal E2 ubiquitin-conjugating enzyme. S-ubiquitinyl-[E1 ubiquitin-activating enzyme]-L-cysteine + [acceptor protein]-N-terminal-amino acid = [E1 ubiquitin-activating enzyme]-L-cysteine + N-terminal-ubiquitinyl-[acceptor protein]
- EC 2.3.2.26: HECT-type E3 ubiquitin transferase. S-ubiquitinyl-[E2 ubiquitin-conjugating enzyme]-L-cysteine + [acceptor protein]-L-lysine = [E2 ubiquitin-conjugating enzyme]-L-cysteine + N(6)-ubiquitinyl-[acceptor protein]-L-lysine
- EC 2.3.2.27: RING-type E3 ubiquitin transferase. S-ubiquitinyl-[E2 ubiquitin-conjugating enzyme]-L-cysteine + [acceptor protein]-L-lysine = [E2 ubiquitin-conjugating enzyme]-L-cysteine + N(6)-ubiquitinyl-[acceptor protein]-L-lysine
- EC 2.3.2.28: L-allo-isoleucyltransferase. holo-[CmaD peptidyl-carrier protein] + L-alloisoleucyl-[CmaA peptidyl-carrier protein] = L-alloisoleucyl-[CmaD peptidyl-carrier protein] + holo-[CmaA peptidyl-carrier protein]
- EC 2.3.2.29: aspartate/glutamate leucyltransferase. (1) N-terminal L-glutamyl-[protein] + L-leucyl-tRNA(Leu) = N-terminal L-leucyl-L-glutamyl-[protein] + tRNA(Leu) + H(+). (2) N-terminal L-aspartyl-[protein] + L-leucyl-tRNA(Leu) = N-terminal L-leucyl-L-aspartyl-[protein] + tRNA(Leu) + H(+)
- EC 2.3.2.30: L-ornithine N(alpha)-acyltransferase. a (3R)-hydroxyacyl-[ACP] + L-ornithine = a lyso-ornithine lipid + holo-[ACP] + H(+)
- EC 2.3.2.31: RBR-type E3 ubiquitin transferase. [E2 ubiquitin-conjugating enzyme]-S-ubiquitinyl-L-cysteine + [acceptor protein]-L-lysine = [E2 ubiquitin-conjugating enzyme]-L-cysteine + [acceptor protein]-N(6)-ubiquitinyl-L-lysine
- EC 2.3.2.32: cullin-RING-type E3 NEDD8 transferase. S-[NEDD8-protein]-yl-[E2 NEDD8-conjugating enzyme]-L-cysteine + [cullin]-L-lysine = [E2 NEDD8-conjugating enzyme]-L-cysteine + N(6)-[NEDD8-protein]-yl-[cullin]-L-lysine
- EC 2.3.2.33: RCR-type E3 ubiquitin transferase. [E2 ubiquitin-conjugating enzyme]-S-ubiquitinyl-L-cysteine + [acceptor protein]-L-threonine = [E2 ubiquitin-conjugating enzyme]-L-cysteine + [acceptor protein]-3-O-ubiquitinyl-L-threonine
- EC 2.3.2.34: E2 NEDD8-conjugating enzyme. [E1 NEDD8-activating enzyme]-S-[NEDD8 protein]-yl-L-cysteine + [E2 NEDD8-conjugating enzyme]-L-cysteine = [E1 NEDD8-activating enzyme]-L-cysteine + [E2 NEDD8-conjugating enzyme]-S-[NEDD8-protein]-yl-L-cysteine
- EC 2.3.2.35: capsaicin synthase. vanillylamine + (6E)-8-methylnon-6-enoyl-CoA = capsaicin + CoA + H(+)
- EC 2.3.2.36: RING-type E3 ubiquitin transferase (cysteine targeting). [E2 ubiquitin-conjugating enzyme]-S-ubiquitinyl-L-cysteine + [acceptor protein]-L-cysteine = [E2 ubiquitin-conjugating enzyme]-L-cysteine + [acceptor protein]-S-ubiquitinyl-L-cysteine
- EC 2.3.2.37: ergosteryl-3beta-O-L-aspartate synthase. L-aspartyl-tRNA(Asp) + ergosterol = 1-(ergostan-3beta-yl)-L-aspartate + tRNA(Asp)
- EC 2.3.2.38: (sulfonamide-N)(L-isoleucyl)altemicidin (3R)-3-methyl-L-phenylalanyl-transferase. SB-203207 + (3R)-3-methyl-L-phenylalanyl-[peptidyl carrier-protein] = SB-203208 + holo-[peptidyl-carrier protein]
- EC 2.3.2.39: altemicidin L-isoleucyltransferase. altemicidin + L-isoleucyl-tRNA(Ile) = SB-203207 + tRNA(Ile) + 2 H(+)
